EC 3.1.3.50: sorbitol-6-phosphatase

Class: Hydrolases (EC 3.-.-.-) > Acting on ester bonds (EC 3.1.-.-) > Phosphoric monoester hydrolases (EC 3.1.3.-)
Reaction catalysed:
- D-sorbitol 6-phosphate + H2O = D-sorbitol + phosphate
Rhea reactions: D-sorbitol 6-phosphate + H2O = D-sorbitol + phosphate (RHEA:24580)
Comments:
- Acts, very slowly, on hexose 6-phosphates.
Cofactors recorded on its proteins: Mg(2+) (5), Mn(2+) (3), Co(2+) (3), Zn(2+) (2)

Swiss-Prot proteins (5 in 4 organisms):
- Escherichia coli (strain K12): hxpA (P77625), hxpB (P77247)
- Escherichia coli O157:H7: hxpB (Q7ADF8)
- Saccharomyces cerevisiae (strain ATCC 204508 / S288c) (Baker's yeast): PYP1 (P53981)
- Schizosaccharomyces pombe (strain 972 / ATCC 24843) (Fission yeast): ptf1 (Q9P6N2)
